A compound

Properties
- Formula: C30H62O
- Exact mass: 438.4801
- Mol weight: 438.81

Classification
- Lipids > FA  Fatty acyls > FA05 Fatty alcohols

Name of this compound: Triacontan-1-ol
KEGG compound C08392
Also called: 1-Triacontanol; Myricyl alcohol

Cross-references
- CAS: 593-50-0
- PubChem: 10588
- LIPIDMAPS: LMFA05000006
- KNApSAcK: C00001269
- NIKKAJI: J6.767I
